Pathway figure: Schematic model for the mechanism of RPN2-mediated CD63/MDR1 glycosylation pathway in breast cancer cells
Paper: RPN2-mediated glycosylation of tetraspanin CD63 regulates breast cancer cell malignancy. Naoomi Tominaga, et al. Mol Cancer. 2014;13:134-134. PMC4070641, F6
Text mining of the figure suggests these Homo sapiens genes: TBC1D9, CD63, RPN2

Caption: Schematic model for the mechanism of RPN2-mediated CD63/MDR1 glycosylation pathway in breast cancer cells. In breast cancer cells, high expression of RPN2 resulted in increased glycosylation of CD63/MDR1 and enhanced membrane localization of CD63/MDR1, which promoted cancer malignancy. In contrast, inhibition of RPN2 expression reduced glycosylation of CD63/MDR1 and decreased membrane localization, thereby attenuating cancer malignancy in breast cancer cells.
